Type: synthetic organic

Targets:
- KCa2.2 [Kcnn2] (activator, agonist; pEC50 5.7; mouse; PMID 23102227)
- KCa2.3 [Kcnn3] (activator, agonist; pEC50 6.8; mouse; PMID 23102227)

Ligand: NS13001